CELSR3 (cadherin, EGF LAG seven-pass G-type receptor 3 (flamingo homolog, Drosophila))
Signalling relations curated in SPIKE. Organism: Homo sapiens.

- Member of: Adhesion GPCRs (family)
- Interacts with: TRIP12 (Y2H) [PMID 17145710]; MCM3AP (Y2H) [PMID 17145710]; SPTBN4 (Y2H) [PMID 17145710]; CLUH (Y2H) [PMID 17145710]; SPTBN2 (Y2H) [PMID 17145710]; DST (Y2H) [PMID 12421765, 17145710]; ABL1 [PMID 17474147]; SWAP70 (Y2H) [PMID 12421765]; SLK [PMID 17474147]; PPP1R26 (Y2H) [PMID 17145710]; SGSM2 (IP) [PMID 16169070]; TSPYL4 (Y2H) [PMID 17145710]; GRB2 [PMID 17474147]; SCAPER (Y2H) [PMID 17145710]; MTTP [PMID 17474147]; FYN [PMID 17474147]; NCK1 [PMID 17474147]